Entner-Doudoroff pathway III (semi-phosphorylative)

Source: MetaCyc pathway diagram

Processes:
1. D-glucopyranose + NADP+ => H+ + NADPH + D-glucono-1,5-lactone
   catalysed by: Gdh (needs or is activated by Mn2+, K+, Na+, Mg2+); Gdh
2. H2O + D-glucono-1,5-lactone => H+ + D-gluconate
   catalysed by: L-galactono-γ-lactonase / D-galactono-γ-lactonase / gluconolactonase (inhibited by EDTA); Gnl
3. D-gluconate => H2O + 2-dehydro-3-deoxy-D-gluconate
   catalysed by: Gad (needs or is activated by Mg2+); Gad
4. ATP + 2-dehydro-3-deoxy-D-gluconate => H+ + KDGP + ADP
   catalysed by: KdgK
5. KDGP => pyruvate + D-glyceraldehyde 3-phosphate
   catalysed by: Eda (inhibited by D-glyceraldehyde 3-phosphate, D-gluconate 6-phosphate); DgaF; KdgA; 4-hydroxy-2-oxoglutarate aldolase / 2-dehydro-3-deoxy-phosphogluconate aldolase; Eda
6. D-glyceraldehyde 3-phosphate + NAD+ + H2O => 2 H+ + NADH + 3-phospho-D-glycerate
   catalysed by: GapN (needs or is activated by F6P, α-D-glucopyranose 1-phosphate, ADP, β-D-fructofuranose 1-phosphate, D-ribose 5-phosphate, AMP) (inhibited by NADPH, NADH, NADP+, ATP)
7. 3-phospho-D-glycerate <=> 2-phospho-D-glycerate
   catalysed by: plastidic cofactor-independent phosphoglycerate mutase [plastid]; 2,3-bisphosphoglycerate-independent phosphoglycerate mutase 2; GpmM; iPGM (needs or is activated by Mg2+); Pgm (needs or is activated by Mg2+, Mn2+, Co2+); phosphoglycerate mutase; cytoplasmic 2,3-bisphosphoglycerate-independent phosphoglycerate mutase; cytosolic cofactor-independent phosphoglycerate mutase; 2,3-bisphosphoglycerate-independent phosphoglycerate mutase 1; PgmI
8. 2-phospho-D-glycerate <=> phosphoenolpyruvate + H2O
   catalysed by: Eno; NSE; enolase; LOS2 [cytoplasm]; MBP-1; Eno (needs or is activated by Mg2+) (inhibited by fluoride); Eno (needs or is activated by Mg2+) (inhibited by phosphate, fluoride); Eno (needs or is activated by Mn2+, Mg2+) (inhibited by D-threo-isocitrate, citrate); MSE; cytosolic enolase (needs or is activated by Mg2+) (inhibited by Ca2+, Ni2+, diphosphate, 2-phosphoglycolate, fluoride); Hev b9; Eno (needs or is activated by Mg2+) (inhibited by acidulated phosphate fluoride, fluoride); plastidic enolase [chloroplast] (needs or is activated by Mg2+ [chloroplast]) (inhibited by fluoride [chloroplast], diphosphate [chloroplast], Ni2+ [chloroplast], Ca2+ [chloroplast], 2-phosphoglycolate [chloroplast])
9. ADP + phosphoenolpyruvate + H+ <=> pyruvate + ATP
   catalysed by: pyruvate kinase R/L; PykF (needs or is activated by Mg2+, K+, Mn2+, β-D-fructose 1,6-bisphosphate, ammonium) (inhibited by phosphate); cytosolic pyruvate kinase (needs or is activated by Mg2+, K+, asp) (inhibited by glu, quercetin, oxalate, rutin); Pyk (needs or is activated by Mn2+, phosphoenolpyruvate, Co2+, Mg2+); CTHBP; Pyk (needs or is activated by Mg2+, β-D-fructose 1,6-bisphosphate); PykA (needs or is activated by K+, Mg2+, D-ribose 5-phosphate, AMP, D-glucose 6-phosphate) (inhibited by phosphate); pyruvate kinase; pyruvate kinase (needs or is activated by Mn2+, Mg2+, glucose-1,6-bisphosphate, cyclic-AMP, β-D-fructose 1,6-bisphosphate) (inhibited by ala, Ca2+, ATP, ADP); Pyk; plastidic pyruvate kinase (needs or is activated by 3-phospho-D-glycerate [leucoplast], phosphate [leucoplast], K+ [leucoplast], Mg2+ [leucoplast], UDP [leucoplast], CMP [leucoplast], AMP [leucoplast], trp [leucoplast], asp [leucoplast], GMP [leucoplast], GDP [leucoplast]) (inhibited by fumarate [leucoplast], oxalate [leucoplast], Ca2+ [leucoplast], citrate [leucoplast], ATP [leucoplast], Ni2+ [leucoplast]); plastidic pyruvate kinase (pyruvate kinase β subunit, pyruvate kinase α subunit) (needs or is activated by D-gluconate 6-phosphate [plastid], Mg2+ [plastid], K+ [plastid]) (inhibited by citrate [plastid], 2-oxoglutarate [plastid], oxalate [plastid]); cytosolic pyruvate kinase (needs or is activated by Mg2+, K+) (inhibited by ATP, β-D-fructose 1,6-bisphosphate, glu); PykF (needs or is activated by K+, Mg2+, β-D-fructose 1,6-bisphosphate, Ca2+) (inhibited by GTP, Ca2+, ATP, succinyl-CoA)

Identifier: PWY-2221
